EC 1.15.1.1: superoxide dismutase (BRENDA) (part 29 of 36)
Reaction: 2 superoxide + 2 H+ = O2 + H2O2

Thermal stability (continued):
- 65 °C (half-life of 14.7 min, thermal inactivation rate constant Kd of 0.0321 per min); Conticribra weissflogii [Huang 2005]
- 65 °C (purified enzyme, half-life is 110 min); Alvinella pompejana [Zeinali 2015]
- 70 °C (10 min, 40% residual activity); Danio rerio [Ken 2003b]
- 70 °C (10 min, purified enzyme, 46% remaining activity, inactivation after 20 min); Methylobacillus sp. [Seo 2007]
- 70 °C (12 h, purified recombinant enzyme, 90% remaining activity); Rhodothermus sp. [Wang 2008]
- 70 °C (40 min, 40% loss of activity); Gluconobacter cerinus [Tsukuda 1987]
- 70 °C (5 min, complete loss of activity); Drosophila melanogaster [Lee 1981a]
- 70 °C (5 min, stable); Gluconobacter cerinus [Tsukuda 1987]
- 70 °C (50% activity remaining after 30 min, inactivation after 60 min); Jatropha curcas [Chao 2013]
- 70 °C (60 min, 55% residual activity); Thermomyces lanuginosus [Li 2005a]
- 70 °C (60 min, 60% activity remaining); Thermochaetoides thermophila [Guo 2008]
- 70 °C (complete loss of activity after 40 min); Pseudomonas carboxydohydrogena [An 1997]
- 70 °C (half-life: 12.75 min); Cereibacter sphaeroides [Lumsden 1976]
- 70 °C (half-life: 4 min); Solanum lycopersicum [Kwiatowski 1985]
- 70 °C (half-life: 6.5 min); Arthrospira platensis [Lumsden 1976]
- 70 °C (loss of activity after 30 min, Cu,Zn-SOD); Aspergillus nidulans, Aspergillus niger, Aspergillus flavus, Aspergillus terreus [Holdom 1996]
- 70 °C (purified Cu,Zn-SOD, complete inactivation); Scedosporium apiospermum [Lima 2007]
- 70 °C (purified enzyme, 60 min, inactivation); Mycobacterium sp. [Nam 2011]
- 70 °C (purified enzyme, 90 min, inactivation); Stemona tuberosa [Niyomploy 2013]
- 70 °C (purified native enzyme exhibits high thermal stability at 70°C over the pH range from pH 4.0 to pH 9.0, with 96.2% activity remaining after 40 min, 88.2% after 60 min at pH 7.4); Panax ginseng [Li 2010a]
- 70 °C (purified native enzyme, 37% of its initial activity is retained after 1 h of incubation); Sardinella aurita [Ben Khaled 2014]
- 70 °C (purified native enzyme, 55% remaining activity after 60 min); Thermoascus aurantiacus [Shijin 2007]
- 70 °C (purified native enzyme, loss of 70% activity after 120 min); Stemona tuberosa [Niyomploy 2014]
- 70 °C (purified recombinant His-tagged enzyme, 20 min, almost no activity remains); Pseudoalteromonas sp. ANT506 [Wang 2016b]
- 70 °C (purified recombinant His-tagged enzyme, 20% activity remaining after 1 h, inactivation after 3 h); Burkholderia pseudomallei [Cho 2012]
- 70 °C (purified recombinant His-tagged enzyme, 60 min, 54% activity remaining); Jatropha curcas [Ou-Yang 2013]
- 70 °C (purified recombinant His-tagged enzyme, 60 min, loss of 96% activity); Cenchrus americanus [Mahanty 2012]
- 70 °C (purified recombinant enzyme, 60 min, 75% activity remaining); Thermochaetoides thermophila [Haikarainen 2014]
- 70 °C (purified recombinant enzyme, 65% remaining activity after 60 min); Thermoascus aurantiacus [Song 2009]
- 70 °C (purified recombinant enzyme, half-life is 48 min); Danio rerio [Lin 2009a]
- 70 °C (purified recombinant enzyme, retains 65% of the maximum activity at 70°C for 60 min); Thermochaetoides thermophila [Zhang 2011]
- 70 °C (recombinant Cu,Zn-SOD, after 2 h 20% activity remaining, after 3 h all activity is lost); Anas platyrhynchos domestica [Liu 2002]
- 70 °C (recombinant enzyme, 1 h, 20% activity remaining); Rhodotorula mucilaginosa [Kan 2017]
- 70-80 °C (purified enzyme, 30-45 min, irreversible thermoinactivation); Avicennia marina [Zeinali 2017]
- 70-80 °C (the initial activities of the polysialyated enzyme show 35-55% higher than those of the native enzyme after incubation at 70°C, and 31-45% at 80°C, the native enzyme is almost inactivated after incubation for 3 h, while the polysialylated SOD still has 49-61% residual activities); Sus scrofa [Wu 2010]
- 70.45 °C (midpoint of thermal transition (Tm)); Curcuma aromatica [Kumar 2014]
- 71-73 °C (half-inactivation occurring after 10 min exposure at 71-73°C, depending on the bound metal); Streptococcus mutans [De Vendittis 2010]
- 75 °C (loss of 66% activity); Gallus gallus [Ozturk-Urek 2001]
- 75 °C (native wild-type enzyme: half-life 4.7 h, recombinant wild-type enzyme: half-life: 2.8 h, recombinant mutant H30A: half-life 2.7 h, recombinant mutant K170R half-life 0.36 h); Saccharomyces cerevisiae [Borders 1998]
- 75 °C (purified enzyme, half-life is 22 min); Kluyveromyces marxianus [Nedeva 2009]
- 75 °C (purified recombinant His-tagged enzyme, 20 min, inactivation); Pisum sativum [Tuteja 2015]
- 75 °C (purified recombinant enzyme, inactivation); Thermus filiformis [Mandelli 2013]
- 75 °C (total loss of activity); Chersonesometrus fulvipes [Ramanaiah 1992]
- 75.8 °C (melting temperature of holoenzyme); Caulobacter vibrioides [De Domenico 2006]
- 80 °C (10 min, purified enzyme, 13% remaining activity, inactivation after 15 min); Methylobacillus sp. [Seo 2007]
- 80 °C (15 min, more than 95% stable, 75 min, more than 80% stable); Pisum sativum [Gucciardo 2007]
- 80 °C (28 min, 50% residual activity); Thermomyces lanuginosus [Li 2005a]
- 80 °C (3 h, retains 85% of activity); uncultured bacterium [He 2007]
- 80 °C (half-life of the purified enzyme is about 25 min); Thermochaetoides thermophila [Guo 2008]
- 80 °C (purified enzyme, completely stable after 20 min, after 1 h, 80% remaining activity of the leaf enzyme, 52% of the rhizome enzyme); Curcuma longa [Kochhar 2008]
- 80 °C (purified enzyme, half-life is 9.8-20.8 min); Alvinella pompejana [Zeinali 2015]
- 80 °C (purified native enzyme, inactivation after 60 min); Thermoascus aurantiacus [Shijin 2007]
- 80 °C (purified native enzyme, inactivation after 90 min); Stemona tuberosa [Niyomploy 2014]
- 80 °C (purified native enzyme, with 71.1% activity remaining after 10 min at pH 7.4); Panax ginseng [Li 2010a]
- 80 °C (purified recombinant enzyme, 1 h, 64% activity remaining); Geobacillus sp. [Zhu 2013]
- 80 °C (purified recombinant enzyme, 1 h, 90% activity remaining); Withania somnifera [Madanala 2011]
- 80 °C (purified recombinant enzyme, 25 min, 50% activity remaining); Thermochaetoides thermophila [Haikarainen 2014]
- 80 °C (purified recombinant enzyme, 40% remaining activity after 30 min, complete inactivation after 4 h); Rhodothermus sp. [Wang 2008]
- 80 °C (purified recombinant enzyme, 48% remaining activity after 10 min); Danio rerio [Lin 2009a]
- 80 °C (purified recombinant enzyme, 60 min, completely stable); Deschampsia antarctica [Rojas-Contreras 2015]
- 80 °C (purified recombinant enzyme, 66 h, 50% activity remaining); Acidilobus saccharovorans [Slutskaya 2012]
- 80 °C (purified recombinant enzyme, half-life is 22 min); Thermochaetoides thermophila [Zhang 2011]
- 80 °C (purified recombinant enzyme, half-life is about 40 min); Thermoascus aurantiacus [Song 2009]
- 80 °C (recombinant enzyme SOD Cj-Cu,Zn SOD shows a residual SOD activity of 26.07% after being heated for 160 min); Caragana jubata [Kumar 2016]
- 80-90 °C (purified recombinant enzyme, 60 min, stable); Thermus thermophilus [Liu 2011]
- 85 °C (15 min, more than 95% stable, 75 min, more than 80% stable); Pisum sativum [Gucciardo 2007]
- 85 °C (30 min, 15% remaining activity); Aspergillus niger [Dolashki 2008]
- 85 °C (the enzyme is stable in aqueous solution at temperatures up to 85°C); Aeropyrum pernix [Nakamura 2011]
- 90 °C (20 min, 20% residual activity); Thermomyces lanuginosus [Li 2005a]
- 90 °C (45 min, less than 10% of initial activity); Pisum sativum [Gucciardo 2007]
- 90 °C (5 min, purified enzyme, inactivation); Methylobacillus sp. [Seo 2007]
- 90 °C (complete loss of activity after 5 min); Pseudomonas carboxydohydrogena [An 1997]
- 90 °C (dimer: half-life 99 min, dimeric form is more stable than monomeric form); Citrus limon [Lin 2002]
- 90 °C (nectarin I: Mn-SOD, 85% remaining activity after 1 h); Nicotiana sp. [Carter 2000]
- 90 °C (purified enzyme, 30 min, 20% activity remaining); Thermochaetoides thermophila [Guo 2008]
- 90 °C (purified native enzyme, inactivation after 50 min); Thermoascus aurantiacus [Shijin 2007]
- 90 °C (purified native enzyme, with 67.8% activity remaining after 10 min at pH 7.4); Panax ginseng [Li 2010a]
- 90 °C (purified recombinant enzyme, 1 h, 57% activity remaining); Geobacillus sp. [Zhu 2013]
- 90 °C (purified recombinant enzyme, 1 h, 70% activity remaining); Withania somnifera [Madanala 2011]
- 90 °C (purified recombinant enzyme, 10 min, inactivation); Meretrix meretrix [Gao 2012]
- 90 °C (purified recombinant enzyme, 10% remaining activity after 30 min); Rhodothermus sp. [Wang 2008]
- 90 °C (purified recombinant enzyme, 20% remaining activity after 50 min); Thermoascus aurantiacus [Song 2009]
- 90 °C (purified recombinant enzyme, 30 min, 20% activity remaining); Thermochaetoides thermophila [Haikarainen 2014]
- 90 °C (purified recombinant enzyme, 57% activity remaining after incubation for 1 h); Geobacillus sp. EPT3 [Zhu 2014]
- 90 °C (purified recombinant enzyme, 60 min, loss of 20% activity); Deschampsia antarctica [Rojas-Contreras 2015]
- 90 °C (purified recombinant enzyme, half-life is 7 min); Thermochaetoides thermophila [Zhang 2011]
- 90 °C (purified recombinant enzyme, inactivation after 10 min); Danio rerio [Lin 2009a]
- 95 °C (10 min, stable up to); Thermus aquaticus [Sato 1977]
- 95 °C (2 h, purified recombinant enzyme, 96% remaining activity, half-life is 33 h, inactivation according to first order kinetics); Saccharolobus solfataricus [Yamano 1999a]
- 95 °C (2 h, retains 50% of activity); uncultured bacterium [He 2007]
- 95 °C (60 min, less than 10% of initial activity); Pisum sativum [Gucciardo 2007]
- 95 °C (purified enzyme, half-life is 48 h or above); Sulfolobus acidocaldarius [Schaefer 1996]
- 95 °C (purified recombinant enzyme, 4.68 h, 50% activity remaining); Withania somnifera [Madanala 2011]

Stability:
- 1 cycle of freezing and thawing causes 30% loss of activity; Rattus norvegicus [Salin 1978]
- 3 cycles of freezing and thawing cause less than 20% loss of activity, Mn-SOD; Rattus norvegicus [Asayama 1985]
- a stable SOD in a broad pH range from 4 to 12, higher temperature, and in the presence of proteases; Conticribra weissflogii [Zeinali 2015]
- activity of the SOD remains intact both in crude and purified forms after autoclaving at 6-20 bars up to 10 min and microwaving at a frequency of 2450 MHz or million cycles per second for 1-3 min; Curcuma longa [Kochhar 2008]
- dimeric form is more stable against proteolysis than monomeric form; Citrus limon [Lin 2002]
- dimethyl sulfoxide: Spirulina enzyme is stable up to 55%, Rhodopseudomonas enzyme up to 70% v/v; Cereibacter sphaeroides, Arthrospira platensis [Lumsden 1976]
- due to high salt requirement for enzyme stability purification is performed in presence of 2 M NaCl; Halobacterium salinarum [Salin 1988]
- freezing causes rapid deterioation; Rattus norvegicus [Salin 1978]
- guanidinium chloride: 6 M, pH 7.5, 16 h, 23°C, stable; Thermus aquaticus [Sato 1977]
- incubation with proteases (e.g. trypsin, V8 Staphylococcus aureus protease) has no effect on this enzyme; Sulfolobus acidocaldarius [Schaefer 1996]
- lyophilization: less than 10% loss of activity; Acholeplasma laidlawii [Reinards 1984]
- polyethylene glycol stabilizes; Gluconobacter cerinus [Tsukuda 1987]
- polyvinylchloride stabilizes the enzyme; Curcuma longa [Kochhar 2008]
- quite stable to freezing; Solanum lycopersicum [Kwiatowski 1985]
- SDS decreases the stability of SOD and accelerates enzyme inactivation; Saccharolobus solfataricus [Gogliettino 2004]
- SDS, 1%, complete loss of activity after 6 h; Homo sapiens [Matsuda 1990]
- the enzyme is remarkably stable at high temperatures and even under denaturing conditions; Bos taurus [Deitrich 2007]
- the enzyme is stable in presence of 4% SDS; Danio rerio [Lin 2009a]
- the purified enzyme is stable in 6 M guanidinium chloride for 72 h loosing only 33% activity; Sulfolobus acidocaldarius [Schaefer 1996]
- the purified recombinant enzyme is stable to proteolytic digestion; Pisum sativum [Tuteja 2015]
- treatment with the proteases V8 shows no effect on the enzyme; Sulfolobus acidocaldarius [Kardinahl 1996]
- treatment with trypsin shows little effect on the enzyme; Sulfolobus acidocaldarius [Kardinahl 1996]
- urea: 8 M, 0°C, isoenzyme I unfolds immediately, isoenzyme II stays folded; Solanum lycopersicum [Kwiatowski 1986]
- urea: 8 M, pH 7.5, 16 h, 23°C, stable; Thermus aquaticus [Sato 1977]
- urea: 8 M, stable; Homo sapiens [Matsuda 1990]

Storage:
- -20°C, 1 month, 18% loss of activity; Pisum sativum [Sevilla 1980]
- -20°C, 4 months, 20% loss of activity; Pisum sativum [Sevilla 1982]
- -20°C, loss of 50% of activity during one cycle of freezing and thawing, addition of 50% ethylene glycol preserve activity at -20°C; Mizuhopecten yessoensis [Ikebuchi 2006]
- -20°C, stable for at least 70 days; Methanobrevibacter arboriphilus [Brioukhanov 2006]
- -35°C, protein concentration 45 mg/ml, 50% glycerol; Homo sapiens [Matsuda 1990]
- -70°C, 2 months; Methanobacterium bryantii [Kirby 1981]
- -70°C, at least 1 month; Halomonas halmophila [Sanchez-Moreno 1989b]
- -80°C; Pinus sylvestris [Wingsle 1991]
- -80°C, for at least 1 year; Virgibacillus halodenitrificans [Denariaz 1990]
- -80°C, lyophilized protein, stable for at least 6 months; Phytomonas sp. [Marin 2004]
- 16°C, changes in superoxide dismutase activity in boar sperm during preservation, overview; Sus scrofa [Orzolek 2013]
- 25°C, the purified recombinant enzyme retains 50% of its original activity after storing for 180 days at room temperature; Pisum sativum [Tuteja 2015]
- 4°C, 1 month, 24% loss of activity; Pisum sativum [Sevilla 1980]
- 4°C, 10 mM phosphate buffer, pH 7.2, 4 weeks; Acholeplasma laidlawii [Reinards 1984]
- 4°C, 4 days, 50% loss of activity; Ginkgo biloba [Duke 1985]
- 4°C, 9 days, changes in activity in egg yolk, overview; Gallus gallus [Wawrzykowski 2011]
- 4°C, complete loss of activity within 7 days; Ascaris suum [Sanchez-Moreno 1989a]
- 4°C, loss of activity within approximately 7 days; Halomonas halmophila [Sanchez-Moreno 1989b]
- 4°C, phosphate buffer, pH 7.5, stable for 10-14 days; Mizuhopecten yessoensis [Ikebuchi 2006]
- 4°C, purified enzyme, stable for at least 18 months; Curcuma longa [Kochhar 2008]
- 4°C, purified, stable; Nuphar lutea [Salin 1982]
- 4°C, stable for 10 days; Methanobrevibacter arboriphilus [Brioukhanov 2006]
- 5°C, crystals, active in water, 2 years; Bos taurus [Munkres 1990]
- isolated CuZnSOD shows activity that is stable under a broad range of pH and temperature treatments, even at room temperature for more than 3 days; Bambusa oldhamii [Wu 2011]
- isolated MnSOD shows activity that is stable under a broad range of pH and temperature treatments, even at room temperature for more than 3 days; Bambusa oldhamii [Wu 2011]
- SOD activity during storage at 4°C for 9 days in egg yolk and egg white, overview, no activity change during 6 days storage but between 6th and 9th day, it decreased significantly in egg yolk while remained low but unchanged in egg white; Gallus gallus [Wawrzykowski 2011]

References:
[Denariaz 1990] Denariaz, G.; Payne, W.J.; LeGall, J. Characterization of the superoxide dismutase of the denitrifying bacterium, Bacillus halodenitrificans (1990), Biol. Met., 3, 14-18.
[Sanchez-Moreno 1989a] Sanchez-Moreno, M.; Garcia-Ruiz, M.A.; Sanchez-Navas, A.; Monteoliva, M. Physico-chemical characteristics of superoxide dismutase in Ascaris suum (1989), Comp. Biochem. Physiol. B, 92, 737-740.
[Wingsle 1991] Wingsle, G.; Gardeström, P.; Hällgren, J.E.; Karpinski, S. Isolation, purification, and subcellular localization of isozymes of superoxide dismutase from scots pine (Pinus sylvestris L.) needles (1991), Plant Physiol., 95, 21-28.
[Munkres 1990] Munkres, K.D. Purification of exocellular superoxide dismutases (1990), Methods Enzymol., 186, 249-260.
[Sevilla 1982] Sevilla, F.; Lopez-Gorge, J.; del Rio, L.A. Characterization of a manganese superoxide dismutase from the higher plant Pisum sativum (1982), Plant Physiol., 70, 1321-1326.
[Lee 1981a] Lee, Y.M.; Misra, H.P.; Ayala, F.J. Superoxide dismutase in Drosophila melanogaster: biochemical and structural characterization of allozyme variants (1981), Proc. Natl. Acad. Sci. USA, 78, 7052-7055.
[Salin 1982] Salin, M.L.; Bridges, S.M. Isolation and characterization of an iron-containing superoxide dismutase from water lily, Nuphar luteum (1982), Plant Physiol., 69, 161-165.
[Reinards 1984] Reinards, R.; Altdorf, R.; Ohlenbusch, H.D. Purification and properties of a manganese-containing superoxide dismutase from Acholeplasma laidlawii (1984), Hoppe-Seyler's Z. Physiol. Chem., 365, 577-585.
[Kwiatowski 1986] Kwiatowski, J.; Kaniuga, Z. Isolation and characterization of cytosolic and chloroplast isoenzymes of Cu,Zn-superoxide dismutase from tomato leaves and their relationship to other Cu,Zn-superoxide dismutases (1986), Biochim. Biophys. Acta, 874, 99-115.
[Sanchez-Moreno 1989b] Sanchez-Moreno, M.; Monteoliva-Sanchez, M.; Ramoz-Cormenzana, A.; Monteoliva, M. Superoxide dismutase in strains of the genus Flavobacterium: isolation and characterization (1989), Arch. Microbiol., 152, 407-410.
[Matsuda 1990] Matsuda, Y.; Hagashiyama, S.; Kijima, Y.; Suzuki, K.; Kawano, K.; Akiyama, M.; Kawata, S.; Tarui, S.; Deutsch, H.F.; Taniguchi, N. Human liver manganese superoxide dismutase. Purification and crystallization, subunit association and sulfhydryl reactivity (1990), Eur. J. Biochem., 194, 713-720.
[Asayama 1985] Asayama, K.; Burr, I.M. Rat superoxide dismutases. Purification, labeling, immunoassay, and tissue concentration (1985), J. Biol. Chem., 260, 2212-2217.
[Salin 1978] Salin, M.L.; Day, E.D.; Crapo, J.D. Isolation and characterization of a manganese-containing superoxide dismutase from rat liver (1978), Arch. Biochem. Biophys., 187, 223-228.
[Sevilla 1980] Sevilla, F.; Lopez-Gorge, J.; Gomez, M.; del Rio, L.A. Manganese superoxide dismutase from a higher plant. Purification of a new Mn-containing enzyme (1980), Planta, 150, 153-157.
[Tsukuda 1987] Tsukuda, K.; Kido, T.; Ueda, S.; Terakawa, M.; Shimasue, Y.; Soda, K. Isolation and characterization of manganese-containing superoxide dismutase from Gluconobacter cerinus (1987), Agric. Biol. Chem., 51, 3323-3329.
[Salin 1988] Salin, M.L.; Oesterhelt, D. Purification of a manganese-containing superoxide dismutase from Halobacterium halobium (1988), Arch. Biochem. Biophys., 260, 806-810.
[Sato 1977] Sato, S.; Harris, J.I. Superoxide dismutase from Thermus aquaticus. Isolation and characterisation of manganese and apo enzymes (1977), Eur. J. Biochem., 73, 373-381.
[Kwiatowski 1985] Kwiatowski, J.; Safianowska, A.; Kaniuga, Z. Isolation and characterization of an iron-containing superoxide dismutase from tomato leaves, Lycopersicon esculentum (1985), Eur. J. Biochem., 146, 459-466.
[Duke 1985] Duke, M.V.; Salin, M.L. Purification and characterization of an iron-containing superoxide dismutase from a eucaryote, Ginkgo biloba (1985), Arch. Biochem. Biophys., 243, 305-314.
[Lumsden 1976] Lumsden, J.; Cammack, R.; Hall, D.O. Purification and physicochemical properties of superoxide dismutase from two photosynthetic microorganisms (1976), Biochim. Biophys. Acta, 438, 380-392.
[Kirby 1981] Kirby, T.W.; Lancaster, J.R.; Fridovich, I. Isolation and characterization of the iron-containing superoxide dismutase of Methanobacterium bryantii (1981), Arch. Biochem. Biophys., 210, 140-148.
[Ramanaiah 1992] Ramanaiah, M.; Venkaiah, B. Characterization of superoxide dismutase from south indian scorpion venom (1992), Biochem. Int., 26, 113-123.
[Ozturk-Urek 2001] Ozturk-Urek, R.; Tarhan, L. Purification and characterization of superoxide dismutase from chicken liver (2001), Comp. Biochem. Physiol. B, 128, 205-212.
[An 1997] An, S.S.; Kim, Y.M. Purification and characterization of a manganese-containing superoxide dismutase from a carboxydobacterium, Pseudomonas carboxydohydrogena (1997), Mol. Cells, 7, 730-737.
[Liu 2002] Liu, W.; Zhu, R.H.; Li, G.P.; Wang, D.C. cDNA cloning, high-level expression, purification, and characterization of an avian Cu,Zn superoxide dismutase from Peking duck (2002), Protein Expr. Purif., 25, 379-388.
[Holdom 1996] Holdom, M.D.; Hay, R.J.; Hamilton, A.J. The Cu,Zn superoxide dismutases of Aspergillus flavus, Aspergillus niger, Aspergillus nidulans, and Aspergillus terreus: purification and biochemical comparison with the Aspergillus fumigatus Cu,Zn superoxide dismutase (1996), Infect. Immun., 64, 3326-3332.
[Lin 2002] Lin, M.W.; Lin, M.T.; Lin, C.T. Copper/zinc-superoxide dismutase from lemon cDNA and enzyme stability (2002), J. Agric. Food Chem., 50, 7264-7270.
[Borders 1998] Borders, C.L., Jr.; Bjerrum, M.J.; Schirmer, M.A.; Oliver, S.G. Characterization of recombinant Saccharomyces cerevisiae manganese-containing superoxide dismutase and its H30A and K170R mutants expressed in Escherichia coli (1998), Biochemistry, 37, 11323-11331.
[Carter 2000] Carter, C.; Thornburg, R.W. Tobacco nectarin I. Purification and characterization as a germin-like, manganese superoxide dismutase implicated in the defense of floral reproductive tissues (2000), J. Biol. Chem., 275, 36726-36733.
[Li 2005a] Li, D.C.; Gao, J.; Li, Y.L.; Lu, J. A thermostable manganese-containing superoxide dismutase from the thermophilic fungus Thermomyces lanuginosus (2005), Extremophiles, 9, 1-6.
[Ken 2003b] Ken, C.F.; Lin, C.T.; Shaw, J.F.; Wu, J.L. Characterization of fish Cu/Zn-superoxide dismutase and its protection from oxidative stress (2003), Mar. Biotechnol., 5, 167-173.
[Marin 2004] Marin, C.; Rodriguez-Gonzalez, I.; Hitos, A.B.; Rosales, M.J.; Dollet, M.; Sanchez-Moreno, M. Purification and characterization of two iron superoxide dismutases of Phytomonas sp. isolated from Euphorbia characias (plant trypanosomatids) (2004), Parasitology, 129, 79-86.
[He 2007] He, Y.Z.; Fan, K.Q.; Jia, C.J.; Wang, Z.J.; Pan, W.B.; Huang, L.; Yang, K.Q.; Dong, Z.Y. Characterization of a hyperthermostable Fe-superoxide dismutase from hot spring (2007), Appl. Microbiol. Biotechnol., 75, 367-376.
[Brioukhanov 2006] Brioukhanov, A.L.; Nesatyy, V.J.; Netrusov, A.I. Purification and characterization of Fe-containing superoxide dismutase from Methanobrevibacter arboriphilus strain AZ (2006), Biochemistry (Moscow), 71, 441-447.
[De Domenico 2006] De Domenico, I.; Lania, A.; Bonaccorsi di Patti, M.C.; Battistoni, A.; Musci, G.; Desideri, A. Purification and characterization of recombinant Caulobacter crescentus Cu,Zn superoxide dismutase (2006), Biochim. Biophys. Acta, 1764, 105-109.
[Ikebuchi 2006] Ikebuchi, M.; Takeuchi, K.; Yamane, T.; Ogikubo, O.; Maeda, T.; Kimura, H.; Ohkubo, I. Primary structure and properties of Mn-superoxide dismutase from scallop adductor muscle (2006), Int. J. Biochem. Cell Biol., 38, 521-532.
[Huang 2005] Huang, J.K.; Wen, L.; Ma, H.; Huang, Z.X.; Lin, C.T. Biochemical characterization of a cambialistic superoxide dismutase isozyme from diatom Thallassiosira weissflogii: cloning, expression, and enzyme stability (2005), J. Agric. Food Chem., 53, 6319-6325.
[Gucciardo 2007] Gucciardo, S.; Wisniewski, J.P.; Brewin, N.J.; Bornemann, S. A germin-like protein with superoxide dismutase activity in pea nodules with high protein sequence identity to a putative rhicadhesin receptor (2007), J. Exp. Bot., 58, 1161-1171.
[Gogliettino 2004] Gogliettino, M.A.; Tanfani, F.; Scire, A.; Ursby, T.; Adinolfi, B.S.; Cacciamani, T.; De Vendittis, E. The role of Tyr41 and His155 in the functional properties of superoxide dismutase from the archaeon Sulfolobus solfataricus (2004), Biochemistry, 43, 2199-2208.
[Schaefer 1996] Schaefer, T.; Boenisch, H.; Kardinahl, S.; Schmidt, C.; Schaefer, G. Three extremely thermostable proteins from Sulfolobuc and a reappraisal of the 'traffic rules' (1996), Biol. Chem., 377, 505-512.
[Yamano 1999a] Yamano, S.; Maruyama, T. An azide-insensitive superoxide dismutase from a hyperthermophilic archaeon, Sulfolobus solfataricus (1999), J. Biochem., 125, 186-193.
[Deitrich 2007] Deitrich, C.L.; Raab, A.; Pioselli, B.; Thomas-Oates, J.E.; Feldmann, J. Chemical preparation of an isotopically enriched superoxide dismutase and its characterization as a standard for species-specific isotope dilution analysis (2007), Anal. Chem., 79, 8381-8390.
[Shijin 2007] Shijin, E.; Guo, F.; Liu, S.; Chen, J.; Wang, Y.; Li, D. Purification, characterization, and molecular cloning of a thermostable superoxide dismutase from Thermoascus aurantiacus (2007), Biosci. Biotechnol. Biochem., 71, 1090-1093.
[Wang 2008] Wang, X.; Yang, H.; Ruan, L.; Liu, X.; Li, F.; Xu, X. Cloning and characterization of a thermostable superoxide dismutase from the thermophilic bacterium Rhodothermus sp. XMH10 (2008), J. Ind. Microbiol. Biotechnol., 35, 133-139.
[Lima 2007] Lima, O.C.; Larcher, G.; Vandeputte, P.; Lebouil, A.; Chabasse, D.; Simoneau, P.; Bouchara, J.P. Molecular cloning and biochemical characterization of a Cu,Zn-superoxide dismutase from Scedosporium apiospermum (2007), Microbes Infect., 9, 558-565.
[Seo 2007] Seo, S.N.; Lee, J.H.; Kim, Y.M. Characterization of an iron- and manganese-containing superoxide dismutase from Methylobacillus sp. strain SK1 DSM 8269 (2007), Mol. Cells, 23, 370-378.
[Dolashki 2008] Dolashki, A.; Abrashev, R.; Stevanovic, S.; Stefanova, L.; Ali, S.A.; Velkova, L.; Hristova, R.; Angelova, M.; Voelter, W.; Devreese, B.; Van Beeumen, J.; Dolashka-Angelova, P. Biochemical properties of Cu/Zn-superoxide dismutase from fungal strain Aspergillus niger 26 (2008), Spectrochim. Acta A. Mol. Biomol. Spectrosc., 71, 975-983.
[Lin 2009a] Lin, C.T.; Tseng, W.C.; Hsiao, N.W.; Chang, H.H.; Ken, C.F. Characterization, molecular modelling and developmental expression of zebrafish manganese superoxide dismutase (2009), Fish Shellfish Immunol., 27, 318-324.
[Nedeva 2009] Nedeva, T.; Dolashka-Angelova, P.; Moshtanska, V.; Voelter, W.; Petrova, V.; Kujumdzieva, A. Purification and partial characterization of Cu/Zn superoxide dismutase from Kluyveromyces marxianus yeast (2009), J. Chromatogr. B, 877, 3529-3536.
[Song 2009] Song, N.N.; Zheng, Y.; E, S.J.; Li, D.C. Cloning, expression, and characterization of thermostable manganese superoxide dismutase from Thermoascus aurantiacus var. levisporus (2009), J. Microbiol., 47, 123-130.
[Guo 2008] Guo, F.X.; Shi-Jin, E.; Liu, S.A.; Chen, J.; Li, D.C. Purification and characterization of a thermostable MnSOD from the thermophilic fungus Chaetomium thermophilum (2008), Mycologia, 100, 375-380.
[Kochhar 2008] Kochhar, S.; Kochhar, V.K. Identification and characterization of a super-stable Cu-Zn SOD from leaves of turmeric (Curcuma longa L.) (2008), Planta, 228, 307-318.
[Li 2010a] Li, H.Y.; Zhao, Y.; Cao, Y.; Wang, W.N.; Zhao, D.Q. Purification and characterization of a superoxide dismutase from Panax ginseng (2010), Biomed. Chromatogr., 24, 1203-1207.
[Wu 2010] Wu, J.R.; Lin, Y.; Zheng, Z.Y.; Lin, C.C.; Zhan, X.B.; Shen, Y.Q. Improvement of the CuZn-superoxide dismutase enzyme activity and stability as a therapeutic agent by modification with polysialic acids (2010), Biotechnol. Lett., 32, 1939-1945.
[Zhang 2011] Zhang, L.Q.; Guo, F.X.; Xian, H.Q.; Wang, X.J.; Li, A.N.; Li, D.C. Expression of a novel thermostable Cu, Zn-superoxide dismutase from Chaetomium thermophilum in Pichia pastoris and its antioxidant properties (2011), Biotechnol. Lett., 33, 1127-1132.
[Wawrzykowski 2011] Wawrzykowski, J.; Kankofer, M. Changes in activity during storage and characteristics of superoxide dismutase from hen eggs (Gallus gallus domesticus) (2011), Eur. Food Res. Technol., 232, 479-484.
[Liu 2011] Liu, J.; Yin, M.; Zhu, H.; Lu, J.; Cui, Z. Purification and characterization of a hyperthermostable Mn-superoxide dismutase from Thermus thermophilus HB27 (2011), Extremophiles, 15, 221-226.
[Nakamura 2011] Nakamura, T.; Torikai, K.; Uegaki, K.; Morita, J.; Machida, K.; Suzuki, A.; Kawata, Y. Crystal structure of the cambialistic superoxide dismutase from Aeropyrum pernix K1 - insights into the enzyme mechanism and stability (2011), FEBS J., 278, 598-609.
[De Vendittis 2010] De Vendittis, A.; Amato, M.; Mickniewicz, A.; Parlato, G.; De Angelis, A.; Castellano, I.; Rullo, R.; Riccitiello, F.; Rengo, S.; Masullo, M.; De Vendittis, E. Regulation of the properties of superoxide dismutase from the dental pathogenic microorganism Streptococcus mutans by iron- and manganese-bound co-factor (2010), Mol. Biosyst., 6, 1973-1982.
[Wu 2011] Wu, T.H.; Liao, M.H.; Kuo, W.Y.; Huang, C.H.; Hsieh, H.L.; Jinn, T.L. Characterization of copper/zinc and manganese superoxide dismutase in green bamboo (Bambusa oldhamii): Cloning, expression and regulation (2011), Plant Physiol. Biochem., 49, 195-200.
[Kardinahl 1996] Kardinahl, S.; Schmidt, C.L.; Petersen, A.; Schaefer, G. Isolation, characterization and crystallization of an iron-superoxide dismutase from the crenarchaeon Sulfolobus acidocaldarius (1996), FEMS Microbiol. Lett., 138, 65-70.
[Slutskaya 2012] Slutskaya, E.S.; Bezsudnova, E.Y.; Mardanov, A.V.; Safenkova, I.V.; Kleimenov, S.Y.; Chebotareva, N.A.; Gumerov, V.M.; Ravin, N.V.; Skryabin, K.G.; Popov, V.O. Iron-dependent superoxide dismutase from novel thermoacidophilic crenarchaeon Acidilobus saccharovorans: from gene to active enzyme (2012), Biochemistry (Moscow), 77, 1368-1376.
[Haikarainen 2014] Haikarainen, T.; Frioux, C.; Zhnag, L.Q.; Li, D.C.; Papageorgiou, A.C. Crystal structure and biochemical characterization of a manganese superoxide dismutase from Chaetomium thermophilum (2014), Biochim. Biophys. Acta, 1844, 422-429.
[Ou-Yang 2013] Ou-Yang, C.; Cai, F.; Gao, S.; Niu, B.; Wang, S.; Chen, F. Cloning, overexpression, purification, and characterization of a new iron superoxide dismutase from Jatropha curcas (2013), Biotechnol. Appl. Biochem., 59, 338-345.
[Madanala 2011] Madanala, R.; Gupta, V.; Deeba, F.; Upadhyay, S.K.; Pandey, V.; Singh, P.K.; Tuli, R. A highly stable Cu/Zn superoxide dismutase from Withania somnifera plant: gene cloning, expression and characterization of the recombinant protein (2011), Biotechnol. Lett., 33, 2057-2063.
[Mahanty 2012] Mahanty, S.; Kaul, T.; Pandey, P.; Reddy, R.A.; Mallikarjuna, G.; Reddy, C.S.; Sopory, S.K.; Reddy, M.K. Biochemical and molecular analyses of copper-zinc superoxide dismutase from a C4 plant Pennisetum glaucum reveals an adaptive role in response to oxidative stress (2012), Gene, 505, 309-317.
[Nam 2011] Nam, J.S.; Yoon, J.H.; Lee, H.I.; Kim, S.W.; Ro, Y.T. Molecular cloning, purification, and characterization of a superoxide dismutase from a fast-growing Mycobacterium sp. strain JC1 DSM 3803 (2011), J. Microbiol., 49, 399-406.
[Cho 2012] Cho, M.H.; Shin, Y.W.; Chun, J.H.; Hong, K.J.; Na, B.K.; Rhie, G.E.; Seong, B.L.; Yoo, C.K. Expression and characterization of an iron-containing superoxide dismutase from Burkholderia pseudomallei (2012), J. Microbiol., 50, 1029-1033.
[Mandelli 2013] Mandelli, F.; Franco Cairo, J.P.; Citadini, A.P.; Buechli, F.; Alvarez, T.M.; Oliveira, R.J.; Leite, V.B.; Paes Leme, A.F.; Mercadante, A.Z.; Squina, F.M. The characterization of a thermostable and cambialistic superoxide dismutase from Thermus filiformis (2013), Lett. Appl. Microbiol., 57, 40-46.
[Gao 2012] Gao, X.; He, C.; Liu, H.; Li, H.; Zhu, D.; Cai, S.; Xia, Y.; Wang, Y.; Yu, Z. Intracellular Cu/Zn superoxide dismutase (Cu/Zn-SOD) from hard clam Meretrix meretrix: its cDNA cloning, mRNA expression and enzyme activity (2012), Mol. Biol. Rep., 39, 10713-10722.
[Niyomploy 2013] Niyomploy, P.; Boonsombat, R.; Karnchanatat, A.; Sangvanich, P. A superoxide dismutase purified from the roots from Stemona tuberosa (2013), Prep. Biochem. Biotechnol., 12, 663-679.
[Orzolek 2013] Orzolek, A.; Wysocki, P.; Strzezek, J.; Kordan, W. Superoxide dismutase (SOD) in boar spermatozoa: purification, biochemical properties and changes in activity during semen storage (16?C) in different extenders (2013), Reprod. Biol., 13, 34-40.
[Zhu 2013] Zhu, Y.; Wang, G.; Ni, H.; Xiao, A.; Cai, H. Cloning and characterization of a new manganese superoxide dismutase from deep-sea thermophile Geobacillus sp. EPT3 (2013), World J. Microbiol. Biotechnol., 30, 1347-1357.
[Chao 2013] Chao, O.Y.; Gao, S.; Cai, F.; Chung, T.W.; Wang, S.H.; Chen, F. Cloning, expression, and purification of a Cu/Zn superoxide dismutase from Jatropha curcas (2013), Z. Naturforsch. C, 68, 60-69.
[Rojas-Contreras 2015] Rojas-Contreras, J.A.; de la Rosa, A.P.; De Leon-Rodriguez, A. Expression and characterization of a recombinant psychrophilic Cu/Zn superoxide dismutase from Deschampsia antarctica E. Desv. [Poaceae] (2015), Appl. Biochem. Biotechnol., 175, 3287-3296 .
[Ben Khaled 2014] Ben Khaled, H.; Ktari, N.; Siala, R.; Hmidet, N.; Bayoudh, A.; Nasri, M.; Ghorbel, S. A heat-stable Cu/Zn superoxide dismutase from the viscera of sardinelle (Sardinella aurita) purification and biochemical characterization (2014), Biologia (Poland), 69, 1770-1776 .
[Tuteja 2015] Tuteja, N.; Mishra, P.; Yadav, S.; Tajrishi, M.; Baral, S.; Sabat, S.C. Heterologous expression and biochemical characterization of a highly active and stable chloroplastic CuZn-superoxide dismutase from Pisum sativum (2015), BMC Biotechnol., 15, 3-3 .
[Zeinali 2017] Zeinali, F.; Homaei, A.; Kamrani, E. Identification and kinetic characterization of a novel superoxide dismutase from Avicennia marina an antioxidant enzyme with unique features (2017), Int. J. Biol. Macromol., 105, 1556-1562 .
[Zeinali 2015] Zeinali, F.; Homaei, A.; Kamrani, E. Sources of marine superoxide dismutases characteristics and applications (2015), Int. J. Biol. Macromol., 79, 627-637 .
[Wang 2016b] Wang, Q.F.; Wang, Y.F.; Hou, Y.H.; Shi, Y.L.; Han, H.; Miao, M.; Wu, Y.Y.; Liu, Y.P.; Yue, X.N.; Li, Y.J. Cloning, expression and biochemical characterization of recombinant superoxide dismutase from Antarctic psychrophilic bacterium Pseudoalteromonas sp. ANT506 (2016), J. Basic Microbiol., 56, 753-761 .
[Kan 2017] Kan, G.; Wen, H.; Wang, X.; Zhou, T.; Shi, C. Cloning and characterization of iron-superoxide dismutase in Antarctic yeast strain Rhodotorula mucilaginosa AN5 (2017), J. Basic Microbiol., 57, 680-690 .
[Niyomploy 2014] Niyomploy, P.; Boonsombat, R.; Karnchanatat, A.; Sangvanich, P. A superoxide dismutase purified from the roots from Stemona tuberosa (2014), Prep. Biochem. Biotechnol., 44, 663-679 .
[Kumar 2014] Kumar, A.; Kaachra, A.; Bhardwaj, S.; Kumar, S. Copper, zinc superoxide dismutase of Curcuma aromatica is a kinetically stable protein (2014), Process Biochem., 49, 1288-1296 .
[Kumar 2016] Kumar, A.; Sharma, M.; Bhardwaj, P.; Vats, S.; Singh, D.; Kumar, S. Copper, zinc superoxide dismutase from Caragana jubata a thermostable enzyme that functions under a broad pH and temperature window (2016), Process Biochem., 51, 1434-1444 .
[Zhu 2014] Zhu, Y.; Wang, G.; Ni, H.; Xiao, A.; Cai, H. Cloning and characterization of a new manganese superoxide dismutase from deep-sea thermophile Geobacillus sp. EPT3 (2014), World J. Microbiol. Biotechnol., 30, 1347-1357 .